apigenin glycosides biosynthesis (MetaCyc pathway; reactions matched in BKMS-react)

- flavone apiosyltransferase (EC 2.4.2.25): UDP-alpha-D-apiose + apigenin 7-O-beta-D-glucoside = UDP + apigenin 7-O-[beta-D-apiosyl-(1->2)-beta-D-glucoside]
   note: flavone apiosyltransferase; natural substrates
   ids: KEGG R04526; MetaCyc FLAVONE-APIOSYLTRANSFERASE-RXN; BRENDA BR47486
- isoflavone-7-O-beta-glucoside 6''-O-malonyltransferase (EC 2.3.1.115): apigenin 7-O-glucoside + malonyl-CoA = CoA + apigenin 7-O-glucoside 6''-O-malonylester
   note: isoflavone-7-O-beta-glucoside 6''-O-malonyltransferase; natural substrates
   ids: KEGG R06821; MetaCyc RXN-9700; BRENDA BS320335
- isoflavone 7-O-glucosyltransferase (EC 2.4.1.170) [Homo sapiens UGT3A1, UGT3A2; Mus musculus Ugt3a1, Ugt3a2]; flavanone 7-O-beta-glucosyltransferase (EC 2.4.1.185) [Homo sapiens UGT3A2; Mus musculus Ugt3a2]; flavonol 7-O-beta-glucosyltransferase (EC 2.4.1.237) [Arabidopsis thaliana UGT71C1, UGT71C4, UGT73B2, UGT74F1, UGT76E12, UGT89B1]; flavone 7-O-beta-glucosyltransferase (EC 2.4.1.81); apigenin 4'-O-glucoside 7-O-glucosyltransferase (EC 2.4.1.B85): UDP-alpha-D-glucose + apigenin = UDP + apigenin 7-O-beta-D-glucoside
   note: flavone 7-O-beta-glucosyltransferase; natural substrates
   ids: KEGG R03574; MetaCyc RXN-5021; BRENDA BS322280
-  (EC 2.4.1): UDP-alpha-D-glucose + apigenin 7-O-beta-D-glucoside = apigenin-7-O-gentiobioside + UDP + H+
   note: natural substrates
   ids: MetaCyc RXN-13800
- flavanone 7-O-glucoside 2''-O-beta-L-rhamnosyltransferase (EC 2.4.1.236): Apigenin 7-O-beta-D-glucoside + UDP-L-rhamnose <=> Apigenin 7-O-neohesperidoside + UDP
   note: flavanone 7-O-glucoside 2''-O-beta-L-rhamnosyltransferase; natural substrates
   ids: KEGG R06826; MetaCyc RXN-9699
Gene names in square brackets are Swiss-Prot proteins with that EC number.